Pathway figure: Mtor-Fanconi Anemia DNA Damage Repair Pathway in Cancer
Paper: Mtor-Fanconi Anemia DNA Damage Repair Pathway in Cancer. Fukun Guo. J Oncobiomarkers. 2014;2(2):5. PMC4303082, F1

Caption: (A) In normal cells, mTOR binds to IKK, leading to sequestration of IKK from binding to and activation by TAK1. As a result, NF-κB activation and binding to FANCD2 promoter is suppressed, which causes de-repression of FANCD2 gene expression. (B) In cancer cells, mTOR binding to IKK induces IKK binding to and activation by TAK1. IKK activation leads to NF-κB activation and binding to FANCD2 promoter, which in turn promotes FANCD2 gene expression.
